Pathway figure: N-Glycan biosynthetic pathways in induced pluripotent stem cells (iPSCs), iPSC-derived cardiomyocytes, and human cardiomyocytes
Paper: Structural Changes in N-Glycans on Induced Pluripotent Stem Cells Differentiating Toward Cardiomyocytes. Takuji Kawamura, et al. Stem Cells Transl Med. 2015 Nov;4(11):1258-1264. PMC4622404, F2
Possible Homo sapiens genes, matched automatically to the figure's text: ST3GAL3, ST6GAL1, AD7, AD5, ABCA7, AD11, MGAT3
Possible Mus musculus genes, matched automatically to the figure's text: St3gal3, St6gal1, Mgat3

Caption: N-Glycan biosynthetic pathways in induced pluripotent stem cells (iPSCs), iPSC-derived cardiomyocytes, and human cardiomyocytes. The code numbers, symbolic representations, and linkages of N-glycans are defined in . The hypothetical pathway map is constructed based on the generally accepted N-glycan biosynthetic pathways []. ST3GAL3, ST3GAL4, ST6GAL1, MGAT3, and MGAT4 indicate glycosyltransferases presumed to be functional at those points.
